Curated chemical-gene interactions, Comparative Toxicogenomics Database
Organism: Homo sapiens

Interactions in context:
- the compound binds to and results in increased activity of [GABRA1 protein binds to GABRB3 protein binds to GABRG2 protein] (PMID 8632757)
- the compound binds to and results in increased activity of [GABRA6 protein binds to GABRB3 protein binds to GABRG2 protein] (PMID 8632757)

Compound: GABA Agents (MeSH D018682)
